Type: complex
Organism: Homo sapiens

Targets:
[this complex] up-regulates the quantity of precursor messenger RNA (small molecule) by chemical modification. PMID 22260999

Regulator: RNA Polymerase II
Identifier: SIGNOR-C391
Members: POLR2D, POLR2M, POLR2C, POLR2E, POLR2A, POLR2B, POLR2I, POLR2H, POLR2J, POLR2K, POLR2F, POLR2G, POLR2L, POLR2M, POLR2J2, POLR2J3